sat1a.2 (ZFIN:ZDB-GENE-040704-4)
Organism: Danio rerio
Type: Gene Ontology causal activity model

Annotated activities:
- sat1a.2 has diamine N-acetyltransferase activity [direct assay: PMID 23326562]